MNXR154853: B-Alanine Secretion via Secretory Vesicle (ATP Driven)

Reaction: beta-alanine (MNXM144) [side 1] + H(+) (MNXM1) [side 2] + ADP (MNXM40333) [side 2] + phosphate (MNXM9) [side 2] = beta-alanine (MNXM144) [side 2] + ATP (MNXM3) [side 2] + H2O (WATER) [side 2]
Mass and charge balanced. Transport between compartments.
Compounds:
- beta-alanine (MNXM144; chebi:57966), C3H7NO2, charge 0, SMILES [NH3+]CCC(=O)[O-]
- H(+) (MNXM1; mnx:PROTON), H, charge 1, SMILES [H+]
- ADP (MNXM40333; chebi:456216), C10H12N5O10P2, charge -3, SMILES NC1=NC=NC2=C1N=CN2[C@@H]1O[C@H](COP(=O)([O-])OP(=O)([O-])[O-])[C@@H](O)[C@H]1O
- phosphate (MNXM9; chebi:43474), HO4P, charge -2, SMILES [H]OP(=O)([O-])[O-]
- ATP (MNXM3; chebi:30616), C10H12N5O13P3, charge -4, SMILES NC1=NC=NC2=C1N=CN2[C@@H]1O[C@H](COP(=O)([O-])OP(=O)([O-])OP(=O)([O-])[O-])[C@@H](O)[C@H]1O
- H2O (WATER; mnx:WATER), H2O, charge 0, SMILES [H]O[H]

The same reaction in each source database:
- BiGG BALAVECSEC_1 (B-Alanine Secretion via Secretory Vesicle (ATP Driven)): ADP C10H12N5O10P2 [cytosol] + H+ [cytosol] + Phosphate [cytosol] + Beta-Alanine [extracellular] = Beta-Alanine [cytosol] + ATP C10H12N5O13P3 [cytosol] + H2O H2O [cytosol]
- VMH BALAVECSEC: Water [cytosol] + ATP [cytosol] + beta-alanine [cytosol] => h [cytosol] + ADP [cytosol] + hydrogenphosphate [cytosol] + beta-alanine [extracellular]
